apoc1 (ZFIN:ZDB-GENE-030131-1074)
GO-CAM causal activity model. Organism: Danio rerio.

Annotated activities:
- apoc1 acts causally upstream of or within cell migration involved in gastrulation [mutant phenotype: PMID 24203452]